Reaction: GDPglucose:1,4-beta-D-glucan 4-beta-D-glucosyltransferase
KEGG reaction R02890

Equation
GDP + Cellulose <=> GDP-glucose + Cellulose

Compounds
GDP (C00035, C10H15N5O11P2)
GDP-glucose (C00394, C16H25N5O16P2)
Cellulose (C00760, (C6H10O5)n)

Substrate-product pairs
GDP / GDP-glucose (RC00005)

Pathways
Starch and sucrose metabolism (map00500)
Metabolic pathways (map01100)

Enzymes
cellulose synthase (GDP-forming) (EC 2.4.1.29)

Comment
Same as: R06030

Cross-references
RHEA: 17800
